Ortholog: inhibitor of nuclear factor kappa-B kinase subunit gamma
KEGG ortholog K07210
Symbol: IKBKG, IKKG, NEMO

Pathways:
  Antifolate resistance (map01523)
  MAPK signaling pathway (map04010)
  Ras signaling pathway (map04014)
  Chemokine signaling pathway (map04062)
  NF-kappa B signaling pathway (map04064)
  PI3K-Akt signaling pathway (map04151)
  Apoptosis (map04210)
  Osteoclast differentiation (map04380)
  Cadherin signaling (map04519)
  Toll-like receptor signaling pathway (map04620)
  NOD-like receptor signaling pathway (map04621)
  RIG-I-like receptor signaling pathway (map04622)
  Cytosolic DNA-sensing pathway (map04623)
  C-type lectin receptor signaling pathway (map04625)
  IL-17 signaling pathway (map04657)
  Th1 and Th2 cell differentiation (map04658)
  Th17 cell differentiation (map04659)
  T cell receptor signaling pathway (map04660)
  B cell receptor signaling pathway (map04662)
  TNF signaling pathway (map04668)
  Adipocytokine signaling pathway (map04920)
  Alcoholic liver disease (map04936)
  Alzheimer disease (map05010)
  Epithelial cell signaling in Helicobacter pylori infection (map05120)
  Pathogenic Escherichia coli infection (map05130)
  Shigellosis (map05131)
  Salmonella infection (map05132)
  Yersinia infection (map05135)
  Chagas disease (map05142)
  Toxoplasmosis (map05145)
  Hepatitis C (map05160)
  Hepatitis B (map05161)
  Measles (map05162)
  Human cytomegalovirus infection (map05163)
  Influenza A (map05164)
  Human papillomavirus infection (map05165)
  Human T-cell leukemia virus 1 infection (map05166)
  Kaposi sarcoma-associated herpesvirus infection (map05167)
  Herpes simplex virus 1 infection (map05168)
  Epstein-Barr virus infection (map05169)
  Human immunodeficiency virus 1 infection (map05170)
  Coronavirus disease - COVID-19 (map05171)
  Pathways in cancer (map05200)
  Viral carcinogenesis (map05203)
  Chemical carcinogenesis - reactive oxygen species (map05208)
  Pancreatic cancer (map05212)
  Prostate cancer (map05215)
  Chronic myeloid leukemia (map05220)
  Acute myeloid leukemia (map05221)
  Small cell lung cancer (map05222)
  PD-L1 expression and PD-1 checkpoint pathway in cancer (map05235)
  Primary immunodeficiency (map05340)
  Lipid and atherosclerosis (map05417)
  Fluid shear stress and atherosclerosis (map05418)

Diseases:
  IFN-gamma/IL-12 axis (H00089)
  Ectodermal dysplasia and immunodeficiency (H00095)
  Osteoporosis, lymphedema, anhydrotic ectodermal dysplasia with immunodeficiency (OLEDAID) (H00540)
  Incontinentia pigmenti (H00645)
  Immunodeficiency without anhidrotic ectodermal dysplasia (H01245)
  X-linked systemic autoinflammatory disease (H02621)

Functional classification:
  KEGG Orthology (KO) > Brite Hierarchies > Protein families: metabolism > Protein kinases
  Protein kinases > Serine/threonine kinases: Other > IKK family [OT]

Genes in model organisms:
  Homo sapiens (human): IKBKG
  Mus musculus (house mouse): Ikbkg
  Rattus norvegicus (rat): Ikbkg
  Danio rerio (zebrafish): ikbkg

References:
  Rothwarf DM et al. IKK-gamma is an essential regulatory subunit of the IkappaB kinase complex. Nature 395:297-300 (1998) PMID:9751060
  Zhou H et al. Bcl10 activates the NF-kappaB pathway through ubiquitination of NEMO. Nature 427:167-71 (2004) doi:10.1038/nature02273
